Organism: Bacteroides fragilis (strain ATCC 25285 / DSM 2151 / CCUG 4856 / JCM 11019 / LMG 10263 / NCTC 9343 / Onslow / VPI 2553 / EN-2)

Sub-pathway: phosphatidylethanolamine from CDP-diacylglycerol
Step 2 of 2: Phosphatidylserine decarboxylase proenzyme, gene psd (BF0640), UniProt Q5LHJ3, EC 4.1.1.65
  a 1,2-diacyl-sn-glycero-3-phospho-L-serine + H(+) = a 1,2-diacyl-sn-glycero-3-phosphoethanolamine + CO2 [RHEA:20828]
  Cofactors: pyruvate
  Location: Cell membrane; Peripheral membrane protein
  Evidence for the pathway: by sequence model

Pathway: phosphatidylethanolamine biosynthesis (phospholipid metabolism) in Bacteroides fragilis (strain ATCC 25285 / DSM 2151 / CCUG 4856 / JCM 11019 / LMG 10263 / NCTC 9343 / Onslow / VPI 2553 / EN-2).
